Organism: Homo sapiens
Source: scConnect, family

Members (10):
ATP2B1, ATP2B2, ATP2B3, ATP2B4, ATP2C1, ATP2C2, EPB41, NPTN, PDZD11, SV2A

Category: P2B P-type ATPases: Ca2+-ATPases